Organism: Arabidopsis thaliana
Cofactors: Zinc
EC: 2.7.1.35

Reactions catalysed:
Pyridoxamine + Adenosine triphosphate => Pyridoxamine 5'-phosphate + Adenosine diphosphate
Adenosine triphosphate + Pyridoxine => Adenosine diphosphate + Pyridoxine 5'-phosphate
Pyridoxal + Adenosine triphosphate => Adenosine diphosphate + Pyridoxal 5'-phosphate

Function:
Catalyzes the transfer of a phosphate group from ATP to the 5-hydroxylmethyl group of pyridoxal to form the biologically active pyridoxal phosphate.

Enzyme or complex: Pyridoxal kinase (PK, UniProt Q8W1X2)